MNXR157629: Galactolipid galactosyltransferase(20:5(5Z,8Z,11Z,14Z,17Z)/16:0)

Reaction: 1,2-Diacyl-sn-glycerol(16:1(9Z)/16:3(6Z,9Z,12Z)) + Digalactosyl-diacylglycerol(20:5(5Z,8Z,11Z,14Z,17Z)/16:0) = 1,2-Diacyl-3-O-galactosyl-sn-glycerol(16:1(9Z)/16:3(6Z,9Z,12Z)) + 1,2-Diacyl-3-O-galactosyl-sn-glycerol(20:5(5Z,8Z,11Z,14Z,17Z)/16:0)
Not balanced or not checked.

The same reaction in each source database:
- BiGG GGGT_EPA_PALM_14_h (Galactolipid galactosyltransferase(20:5(5Z,8Z,11Z,14Z,17Z)/16:0)): Digalactosyl-diacylglycerol(20:5(5Z,8Z,11Z,14Z,17Z)/16:0) + 1,2-Diacyl-sn-glycerol(16:1(9Z)/16:3(6Z,9Z,12Z)) = 1,2-Diacyl-3-O-galactosyl-sn-glycerol(20:5(5Z,8Z,11Z,14Z,17Z)/16:0) + 1,2-Diacyl-3-O-galactosyl-sn-glycerol(16:1(9Z)/16:3(6Z,9Z,12Z))
